Reaction: cdc2k (MNXM163771) + ATP (MNXM3) = cdc2k-P (MNXM163772) + ADP (MNXM40333)
Not balanced or not checked.

The same reaction in each source database:
- SABIO-RK: ATP + cdc2k = ADP + cdc2k-P

Names: non-specific serine/threonine protein kinase
EC numbers: 2.7.11.1 (non-specific serine/threonine protein kinase)
Source identifiers: SABIO-RK 14092
MetaNetX MNXR132616
